ISIS104838
Macaca fascicularis, Comparative Toxicogenomics Database, MeSH C464616

ISIS104838 results in increased expression of protein:
- CCL2, VWF (PMID 29846725)

Effects on cell and tissue processes:
- ISIS104838 affects homeostasis of number of cells, in Blood Platelets (PMID 29846725)
- ISIS104838 results in increased monocyte activation, in Blood, Monocytes (PMID 29846725)
- ISIS104838 results in increased negative regulation of platelet formation, in Blood Platelets (PMID 29846725)
